Reaction: a phytosphingosine (MNXM743997) + a very-long-chain (2R)-2-hydroxy fatty acid (MNXM744068) = a very-long-chain (2'R)-2'-hydroxy-phytoceramide (MNXM744069) + H2O (WATER)
Not balanced or not checked.
Compounds:
- a phytosphingosine (MNXM743997; metacycM:Phytosphingosines), C18H39NO3*, charge 1, SMILES [*]CCCCCCCCCCCCCC[C@@H](O)[C@@H](O)[C@@H]([NH3+])CO
- a very-long-chain (2R)-2-hydroxy fatty acid (MNXM744068; metacycM:VLC-2R-Hydroxy-Fatty-Acids), C23H44O3*, charge -1, SMILES [*]CCCCCCCCCCCCCCCCCCCCC[C@@H](O)C(=O)[O-]
- a very-long-chain (2'R)-2'-hydroxy-phytoceramide (MNXM744069; metacycM:VLC-Alpha-hydroxyphytoceramides), C41H81NO5*2, charge 0, SMILES [*]CCCCCCCCCCCCCCCCCCCCC[C@H](O)C(=O)N[C@@H](CO)[C@H](O)[C@H](O)CCCCCCCCCCCCCC[*]
- H2O (WATER; mnx:WATER), H2O, charge 0, SMILES [H]O[H]

The same reaction in each source database:
- MetaCyc: a very-long-chain (2'R)-2'-hydroxy-phytoceramide + H2O => a phytosphingosine + a very-long-chain (2R)-2-hydroxy fatty acid

Names: ceramidase
EC numbers: 3.5.1.23 (ceramidase)
Source identifiers: MetaCyc CERAMIDASE-YEAST-RXN
MetaNetX MNXR115759
